MNXR97209: Deoxycytidine transport in via proton symport

Reaction: PMF (MNXM01) [side 1] + 2'-deoxycytidine (MNXM704) [side 1] = PMF (MNXM01) [side 2] + 2'-deoxycytidine (MNXM704) [side 2]
Mass and charge balanced. Transport between compartments.
Compounds:
- PMF (MNXM01; mnx:PMF), H, charge 1, SMILES [H+]
- 2'-deoxycytidine (MNXM704; chebi:15698), C9H13N3O4, charge 0, SMILES NC1=NC(=O)N([C@H]2C[C@H](O)[C@@H](CO)O2)C=C1

The same reaction in each source database:
- BiGG DCYTt2 (Deoxycytidine transport in via proton symport): Deoxycytidine [cytosol] + H+ [cytosol] = Deoxycytidine [extracellular] + H+ [extracellular]
- BiGG DCYTt2pp (Deoxycytidine transport in via proton symport (periplasm)): Deoxycytidine [cytosol] + H+ [cytosol] = Deoxycytidine [periplasm] + H+ [periplasm]
- MetaCyc TRANS-RXN-108D (deoxycytidine:proton symport): H+ [outside] + 2'-deoxycytidine [outside] => H+ [inside] + 2'-deoxycytidine [inside]
- Rhea 29975: 2'-deoxycytidine(in) + H(+)(in) = 2'-deoxycytidine(out) + H(+)(out)
- ModelSEED rxn05205 (Transport of deoxycytidine, extracellular; Deoxycytidine ion-coupled transport; TRANS-RXN-108D.cp; Transport of deoxycytidine; U183; deoxycytidine transport in via proton symport; deoxycytidine:proton symport; deoxycytidinetransportinviaprotonsymport): H+ [outside] + Deoxycytidine [outside] = H+ [inside] + Deoxycytidine [inside]
- ModelSEED rxn08316 (TRANS-RXN-108D.cp; Deoxycytidine ion-coupled transport; Transport of deoxycytidine; deoxycytidine transport in via proton symport; deoxycytidine:proton symport; deoxycytidinetransportinviaprotonsymport): H+ [outside] + Deoxycytidine [outside] = H+ [inside] + Deoxycytidine [inside]
- VMH DCYTt2r: h [extracellular] + Deoxycytidine [extracellular] => h [cytosol] + Deoxycytidine [cytosol]
- VMH DCYTt2rpp: h [periplasm] + Deoxycytidine [periplasm] => h [cytosol] + Deoxycytidine [cytosol]
